Ligand: AS-252424
Type: synthetic organic

Targets:
1. phosphatidylinositol-4,5-bisphosphate 3-kinase catalytic subunit alpha [PIK3CA] (inhibitor, inhibition; pIC50 6.0; human; PMID 16789742)
2. phosphatidylinositol-4,5-bisphosphate 3-kinase catalytic subunit gamma [PIK3CG] (inhibitor, inhibition; pIC50 7.5; human; PMID 16789742)